MicroRNA-1291 targets the FOXA2-AGR2 pathway to suppress pancreatic cancer cell proliferation and tumorigenesis
MicroRNA-1291 targets the FOXA2-AGR2 pathway to suppress pancreatic cancer cell proliferation and tumorigenesis. Mei-Juan Tu, et al. Oncotarget. 2016 Jul 19;7(29):45547-45561. PMC5216741, F6

Network of interactions was constructed using IPA software. The input was all miR-1291-altered proteins (in bold) in PANC-1 cells identified by 2D-DIGE, MALDI-TOF and MS/MS proteomic profiling study.

Text mining of the figure suggests these Homo sapiens genes: ERP29, ASS1, AGR2, PAH, KRT8, KRT19, CTSD, CRIP2, OAT, CFL1, NAMPT, PSAT1, ECHS1, FSCN1, MAGOH, PCK2, TPI1, UGDH, CRABP2, IL6, AHR, HNF4A, IDH3B, PCNA, MTOR, PRDX3, PRDX4, SOD2, DLAT
